Reaction catalysed:
- Co-precorrin-8X = cob(II)yrinate
Rhea reactions: Co-precorrin-8X = cob(II)yrinate (RHEA:16209)
Pathways recorded on its proteins:
- Cofactor biosynthesis; adenosylcobalamin biosynthesis; cob(II)yrinate a,c-diamide from sirohydrochlorin (anaerobic route) (8)

Swiss-Prot proteins (7 in 7 organisms):
- Archaeoglobus fulgidus (strain ATCC 49558 / DSM 4304 / JCM 9628 / NBRC 100126 / VC-16): cbiHC (O29534)
- Leptospira interrogans serogroup Icterohaemorrhagiae serovar Lai (strain 56601): cbiC (Q8EXP7)
- Methanocaldococcus jannaschii (strain ATCC 43067 / DSM 2661 / JAL-1 / JCM 10045 / NBRC 100440) (Methanococcus jannaschii): cbiC (Q58340)
- Methanothermobacter thermautotrophicus (strain ATCC 29096 / DSM 1053 / JCM 10044 / NBRC 100330 / Delta H) (Methanobacterium thermoautotrophicum): cbiC (O26329)
- Priestia megaterium (Bacillus megaterium): cbiC (O87692)
- Salmonella typhimurium (strain LT2 / SGSC1412 / ATCC 700720): cbiC (Q05601)
- Synechocystis sp. (strain ATCC 27184 / PCC 6803 / Kazusa): cbiC (P74304)

This is EC 5.4.99.60, cobalt-precorrin-8 methylmutase.
Class: Isomerases (EC 5.-.-.-) > Intramolecular transferases (EC 5.4.-.-) > Transferring other groups (EC 5.4.99.-)
Comments:
- The enzyme, which participates in the anaerobic (early cobalt insertion) adenosylcobalamin biosynthesis pathway, catalyzes the conversion of cobalt-precorrin-8 to cobyrinate by methyl rearrangement.
- The equivalent enzyme in the aerobic pathway is EC 5.4.99.61.
